Reaction: 2 NAD(P) + a (2R,3R)-flavan-3-ol = 2 NAD(P)H + an anthocyanidin with a 3-hydroxy group
Not balanced or not checked.
Compounds:
- NAD(P) (MNXM137; metacycM:NAD-P-OR-NOP), C21H25N7O14P2*, charge -1, SMILES [*]O[C@@H]1[C@H](O)[C@@H](COP(=O)([O-])OP(=O)([O-])OC[C@H]2O[C@@H]([N+]3=CC=CC(C(N)=O)=C3)[C@H](O)[C@@H]2O)O[C@H]1N1C=NC2=C(N)N=CN=C21
- a (2R,3R)-flavan-3-ol (MNXM729119; metacycM:CPD-10414), C15H5O2*9, charge 0, SMILES [*]C1=C([*])C([*])=C([C@H]2OC3=C(C[C@H]2O)C([*])=C([*])C([*])=C3[*])C([*])=C1[*]
- NAD(P)H (MNXM162231; metacycM:NADH-P-OR-NOP), C21H26N7O14P2*, charge -2, SMILES [*]O[C@@H]1[C@H](O)[C@@H](COP(=O)([O-])OP(=O)([O-])OC[C@H]2O[C@@H](N3C=CCC(C(N)=O)=C3)[C@H](O)[C@@H]2O)O[C@H]1N1C=NC2=C1N=CN=C2N
- an anthocyanidin with a 3-hydroxy group (MNXM730263; metacycM:3-OH-Anthocyanidins), C15H2O2*9, charge 1, SMILES [*]C1=C([*])C([*])=C(C2=[O+]C3=C([*])C([*])=C([*])C([*])=C3C=C2O)C([*])=C1[*]

The same reaction in each source database:
- MetaCyc: a (2R,3R)-flavan-3-ol + 2 NAD(P)+ <= an anthocyanidin with a 3-hydroxy group + 2 NAD(P)H + H+

Names: anthocyanidin reductase [(2R,3R)-flavan-3-ol-forming]
EC numbers: 1.3.1.77 (anthocyanidin reductase [(2R,3R)-flavan-3-ol-forming])
Source identifiers: MetaCyc RXN-10693
MetaNetX MNXR116468
